OR13C9 (olfactory receptor, family 13, subfamily C, member 9)
Signalling relations curated in SPIKE. Organism: Homo sapiens.

Member of: Olfactory receptors-F13 (family)